hypothetical protein (PA0908)

Organism: Pseudomonas aeruginosa PAO1
Location: Cytoplasmic Membrane
General function: cellular response to antibiotic, cellular response to DNA damage stimulus, autolysis